Reaction: H(+) (MNXM1) [side 1] + 2H-pyran-2-one (MNXM35860) [side 1] + ADP (MNXM40333) [side 1] + phosphate (MNXM9) [side 1] = 2H-pyran-2-one (MNXM35860) [side 2] + ATP (MNXM3) [side 1] + H2O (WATER) [side 1]
Mass and charge balanced. Transport between compartments.

The same reaction in each source database:
- ModelSEED: H2O [inside] + ATP [inside] + 2-oxo-2H-pyran [outside] = ADP [inside] + Phosphate [inside] + H+ [inside] + 2-oxo-2H-pyran [inside]

Names: monosaccharide-transporting ATPase; 3.6.3.17-RXN.ce.metaexp.CPD-11706_CPD-11706; ATP phosphohydrolase (monosaccharide-importing)
EC numbers: 3.6.3.17 (Transferred entry: 7.5.2.8)
Source identifiers: ModelSEED rxn18380
MetaNetX MNXR174702
